References for The Spanin3 (Spanin3) Family (TC 1.M.3)

Summer, E.J., J. Berry, T.A. Tran, L. Niu, D.K. Struck, and R. Young. (2007). Rz/Rz1 lysis gene equivalents in phages of Gram-negative hosts. J. Mol. Biol. 373: 1098-1112.